Curated chemical-gene interactions, Comparative Toxicogenomics Database
Organism: Rattus norvegicus

The compound results in increased expression of mRNA:
- Acta2, Cdkn1b, Cnn1, Fhl1 (PMID 17161435)
- Inha, Inhba, Inhbb (PMID 19464342)

The compound results in increased activity of protein:
- Casp3, Casp8, Casp9 (PMID 25845326)

The compound results in increased expression of protein:
- Inha, Inhbb (PMID 19464342)

The compound results in decreased activity of protein:
- Hmgcr (PMID 7749852)

The compound results in decreased expression of protein:
- Inhba (PMID 19464342)

Interactions in context:
- [Cholesterol co-treated with the compound] results in decreased expression of ABCA1 mRNA (PMID 17526932)
- 15-deoxyprostaglandin J2 inhibits the reaction [the compound results in increased expression of ACTA2 mRNA] (PMID 17161435)
- Alitretinoin promotes the reaction [the compound results in increased expression of ACTA2 mRNA] (PMID 17161435)
- 6-hydroxy-2,5,7,8-tetramethylchroman-2-carboxylic acid inhibits the reaction [the compound results in increased activity of CASP3 protein] (PMID 25845326)
- Acetylcysteine inhibits the reaction [the compound results in increased activity of CASP3 protein] (PMID 25845326)
- BAY 11-7085 inhibits the reaction [the compound results in increased activity of CASP3 protein] (PMID 25845326)
- quercetin 3-O-beta-(2''-galloyl)-rhamnopyranoside inhibits the reaction [the compound results in increased activity of CASP3 protein] (PMID 25845326)
- 6-hydroxy-2,5,7,8-tetramethylchroman-2-carboxylic acid inhibits the reaction [the compound results in increased activity of CASP8 protein] (PMID 25845326)
- Acetylcysteine inhibits the reaction [the compound results in increased activity of CASP8 protein] (PMID 25845326)
- BAY 11-7085 inhibits the reaction [the compound results in increased activity of CASP8 protein] (PMID 25845326)
- quercetin 3-O-beta-(2''-galloyl)-rhamnopyranoside inhibits the reaction [the compound results in increased activity of CASP8 protein] (PMID 25845326)
- 6-hydroxy-2,5,7,8-tetramethylchroman-2-carboxylic acid inhibits the reaction [the compound results in increased activity of CASP9 protein] (PMID 25845326)
- Acetylcysteine inhibits the reaction [the compound results in increased activity of CASP9 protein] (PMID 25845326)
- BAY 11-7085 inhibits the reaction [the compound results in increased activity of CASP9 protein] (PMID 25845326)
- quercetin 3-O-beta-(2''-galloyl)-rhamnopyranoside inhibits the reaction [the compound results in increased activity of CASP9 protein] (PMID 25845326)
- 15-deoxyprostaglandin J2 inhibits the reaction [the compound results in increased expression of CNN1 mRNA] (PMID 17161435)
- Alitretinoin promotes the reaction [the compound results in increased expression of CNN1 mRNA] (PMID 17161435)
- CYP7A1 protein results in increased metabolism of the compound (PMID 10882719)
- 15-deoxyprostaglandin J2 inhibits the reaction [the compound results in increased expression of FHL1 mRNA] (PMID 17161435)
- Alitretinoin promotes the reaction [the compound results in increased expression of FHL1 mRNA] (PMID 17161435)
- Brefeldin A inhibits the reaction [the compound results in increased expression of FHL1 mRNA] (PMID 17161435)
- Cycloheximide promotes the reaction [the compound results in increased expression of FHL1 mRNA] (PMID 17161435)
- Dactinomycin promotes the reaction [the compound results in increased expression of FHL1 mRNA] (PMID 17161435)
- Genistein inhibits the reaction [the compound results in increased expression of FHL1 mRNA] (PMID 17161435)
- the compound inhibits the reaction [IL6 protein results in increased phosphorylation of STAT3 protein] (PMID 27052460)

Effects on cell and tissue processes:
- the compound results in increased cell death, in PC12 Cells (PMID 25845326)
- quercetin 3-O-beta-(2''-galloyl)-rhamnopyranoside inhibits the reaction [the compound results in increased cell death], in PC12 Cells (PMID 25845326)
- the compound results in increased release of cytochrome c from mitochondria, in PC12 Cells (PMID 25845326)
- 6-hydroxy-2,5,7,8-tetramethylchroman-2-carboxylic acid inhibits the reaction [the compound results in increased release of cytochrome c from mitochondria], in PC12 Cells (PMID 25845326)
- Acetylcysteine inhibits the reaction [the compound results in increased release of cytochrome c from mitochondria], in PC12 Cells (PMID 25845326)
- Ascorbic Acid inhibits the reaction [the compound results in increased release of cytochrome c from mitochondria], in PC12 Cells (PMID 25845326)
- quercetin 3-O-beta-(2''-galloyl)-rhamnopyranoside inhibits the reaction [the compound results in increased release of cytochrome c from mitochondria], in PC12 Cells (PMID 25845326)

Compound: 25-hydroxycholesterol (MeSH C007997)
